CCN1 signaling and crosstalk with TNFA
Functions and Mechanisms of Action of CCN Matricellular Proteins. Chih-Chiun Chen, et al. Int J Biochem Cell Biol. ;41(4):771-783. PMC2668982, F2

CCN1 signaling and crosstalk with TNFα. Signal transduction initiated by CCN1, a prototypical member of the family, is mediated primarily through binding to α6β1 and syndecan-4 in fibroblasts to support activities including cell adhesion, although αvβ5 is also necessary for fibroblast migration and crosstalk with TNFα (; ). Cell adhesion to CCN1 activates FAK, paxillin, and Rac1, leading to actin cytoskeleton reorganization, cell spreading, and formation of filopodia and lamellipodia (). Adhesion to CCN1 also induces sustained ERK activation, an activity that is mediated through binding to α6β1-HSPG (). CCN1 induces fibroblast apoptosis by activating p53 and Bax (), and converts TNFα from a pro-mitogenic factor into a potent apoptotic molecule through the Rac1-dependent generation of ROS via 5-lipoxygenase and the mitochondria (). CCN1/TNFα-induced apoptosis occurs rapidly (within 4 hours of treatment) without requiring de novo protein synthesis, indicating that CCN1 activates this pathway directly.

Candidate Homo sapiens genes, from OCR of the figure and alias matching: CCN1, RAC1, TRAF2, TRADD, FADD, CASP10, CASP8, BID, BAX
